selenate reduction (MetaCyc pathway; reactions matched in BKMS-react)

1. ATP + selenate = diphosphate + adenylyl selenate
   enzyme: sulfate adenylyltransferase (EC 2.7.7.4) [Homo sapiens PAPSS1, PAPSS2; Mus musculus Papss1, Papss2; Saccharomyces cerevisiae S288C MET3; Escherichia coli K-12 cysD, cysN; Arabidopsis thaliana APS1, APS2, APS3, APS4; Bacillus subtilis subsp. subtilis str. 168 sat, yitA]
   note: natural substrates
   ids: KEGG R04929; MetaCyc RXN-12720; SABIO-RK 4567; BRENDA BS452381
2. Selenite + 4 Glutathione + 2 H+ <=> Selenodiglutathione + Glutathione disulfide + 3 H2O
   enzyme:  (EC SPONTANEOUS)
   note: spontaneous; Selenite is a weak oxidizing agent and reacts with thiol compounds such as cysteine, coenzyme A, 2-mercaptoethanol, glutathione, or reduced pancreatic ribonuclease |CITS: [235962]|.  This reaction, which involves glutathione, was first proposed by Painter |CITS: [Painter41]| and is known as the Painter reaction |CITS: [9850565]|.; natural substrates
   ids: KEGG R09367; MetaCyc RXN-12864
3. selenite + AMP + glutathione disulfide + H+ = adenosine 5'-phosphoselenate + glutathione
   enzyme: adenylyl-sulfate reductase (glutathione) (EC 1.8.4.9) [Arabidopsis thaliana APR1, APR2, APR3]
   note: This enzyme differs from EC 1.8.99.2, in using glutathione as the reductant.; natural substrates
   ids: MetaCyc RXN-12721
4. hydrogen selenide + glutathione + NADP+ = glutathioselenol + NADPH + H+
   enzyme:  (EC 1.8.1)
   note: natural substrates
   ids: MetaCyc RXN-12867
5. glutathioselenol + glutathione + NADP+ = selenodiglutathione + NADPH + H+
   enzyme:  (EC 1.8.1)
   note: natural substrates
   ids: MetaCyc RXN-12865
Gene names in square brackets are Swiss-Prot proteins with that EC number.